Pathway: coenzyme A biosynthesis
Organism: Clostridium botulinum (strain Eklund 17B / Type B)

Class: Cofactor biosynthesis

Sub-pathway: CoA from (R)-pantothenate
Step 1 of 5: Type III pantothenate kinase, gene coaX (CLL_A0174), UniProt B2TI22, EC 2.7.1.33
  (R)-pantothenate + ATP = (R)-4'-phosphopantothenate + ADP + H(+) [RHEA:16373]
  Cofactors: NH4(+), K(+)
  Location: Cytoplasm
  Evidence for the pathway: by sequence model
Step 4 of 5: Phosphopantetheine adenylyltransferase, gene coaD (CLL_A1230), UniProt B2TJ12, EC 2.7.7.3
  (R)-4'-phosphopantetheine + ATP + H(+) = 3'-dephospho-CoA + diphosphate [RHEA:19801]
  Cofactors: Mg(2+)
  Location: Cytoplasm
  Evidence for the pathway: by sequence model
